Organism: Salmonella choleraesuis (strain SC-B67)

Sub-pathway: L-asparagine from L-aspartate (ammonia route)
Step 1 of 1: Aspartate--ammonia ligase, gene asnA (SCH_3790), UniProt Q57HW6, EC 6.3.1.1
  L-aspartate + NH4(+) + ATP = L-asparagine + AMP + diphosphate + H(+) [RHEA:11372]
  Location: Cytoplasm
  Evidence for the pathway: by sequence model

Pathway: L-asparagine biosynthesis (amino-acid biosynthesis) in Salmonella choleraesuis (strain SC-B67).
